Phosphorothioate Oligonucleotides
Homo sapiens, Comparative Toxicogenomics Database, MeSH D054735

Phosphorothioate Oligonucleotides results in decreased activity of protein:
- TLR7, TLR8 (PMID 27385120)

Interactions in context:
- Phosphorothioate Oligonucleotides inhibits the reaction [gardiquimod results in increased expression of CXCL10 protein] (PMID 26682054)
- Phosphorothioate Oligonucleotides inhibits the reaction [Poly I-C results in increased expression of CXCL10 protein] (PMID 26682054)
- Phosphorothioate Oligonucleotides inhibits the reaction [Oligoribonucleotides results in increased secretion of TLR8 protein] (PMID 27385120)

Effects on cell and tissue processes:
- Phosphorothioate Oligonucleotides inhibits the reaction [gardiquimod results in increased positive regulation of interferon-alpha production], in Blood, Leukocytes, Mononuclear (PMID 26682054)
